Organism: Staphylococcus aureus (strain JH1)

Sub-pathway: 7,8-dihydroneopterin triphosphate from GTP
Step 1 of 1: GTP cyclohydrolase FolE2, gene folE2 (SaurJH1_0603), UniProt A6TZ43, EC 3.5.4.16
  GTP + H2O = 7,8-dihydroneopterin 3'-triphosphate + formate + H(+) [RHEA:17473]
  Function: Converts GTP to 7,8-dihydroneopterin triphosphate.
  Evidence for the pathway: by sequence model

Pathway: 7,8-dihydroneopterin triphosphate biosynthesis (cofactor biosynthesis) in Staphylococcus aureus (strain JH1).
